sucrose-3-lauroyl-4-isovalerate (cpd32830) in ModelSEED biochemistry

formula C29H52O13, charge 0, mass 608.722; SMILES CCCCCCCCCCCC(=O)O[C@@H]1[C@@H](O)[C@@H](O[C@]2(CO)O[C@H](CO)[C@@H](O)[C@@H]2O)O[C@H](CO)[C@H]1OC(=O)CC(C)C; InChIKey ANYHHKFSRBHUQP-KDRVCDMJSA-N

Synonyms: 3-dodecanoyl-4-(3-methylbutanoyl)sucrose; 3-lauryl-4-(isovaleryl)sucrose

MetaCyc CPD-19027

Formed in:
- Lauroyl-CoA + sucrose mono-4-isovalerate <=> CoA + sucrose-3-lauroyl-4-isovalerate (rxn58553)
Consumed in:
- Isobutyryl-CoA + sucrose-3-lauroyl-4-isovalerate <=> CoA + sucrose 3-lauroyl-4-isovaleroyl-3'-isobutyrate (rxn58534)
- Acetyl-CoA + sucrose-3-lauroyl-4-isovalerate <=> CoA + sucrose 3-lauroyl-4-isovaleroyl-3'-acetate (rxn59894)
- Isovaleryl-CoA + sucrose-3-lauroyl-4-isovalerate <=> CoA + sucrose-3-lauroyl-4-isovaleroyl-3'-isovalerate (rxn60518)
- 2-Methylbutyryl-CoA + sucrose-3-lauroyl-4-isovalerate <=> CoA + sucrose-3-lauroyl-4-isovaleroyl-3'-isovalerate (rxn60666)